SynGO synapse annotation of Cplx1
Organism: Mus musculus
Type: Gene Ontology causal activity model
Rationale: Single, autaptic hippocampal Complexin-1 and -2 double knock-out (DKO) neurons exhibit a decrease in evoked release (EPSC amplitude; Fig. 2A, B; Table 1), but not in the readily-relasable pool size (sucrose response; Fig 2D, E; Table 1). Complexin-1 and -2 can compensate for the loss of the respective other isoform in hippocampal autaptic neurons: Complexin-1 KO mice and Complexin-2 KO mice are viable and exhibit no deficits in evoked release (Fig 2B), whereas Complexin-1/2 DKO mice die a few hours after birth. Complexin only regulates synaptic vesicle fusion, since the deficit in synaptic transmission can be rescued by elevating the extracellular calcium concentration (Fig. 5).. Experimental description: CPX I and CPX II mutant mice were generated...

Annotated activities:
1. activity of Cplx1 [PMID 11163241]
   part of: regulation of synaptic vesicle fusion to presynaptic active zone membrane (occurs in glutamatergic synapse (part of hippocampal formation)) [PMID 11163241]

Gene products: Cplx1